Positive epigenetic regulation of rRNA expression

Organism: Homo sapiens
Source: Reactome R-HSA-5250913; GO: transcription initiation-coupled chromatin remodeling (GO:0045815)

Parent pathway: Epigenetic regulation of gene expression
Child pathways:
- Activation of rRNA Expression by ERCC6 (CSB) and EHMT2 (G9a)
- B-WICH complex positively regulates rRNA expression

Transcription of rRNA genes is controlled by epigenetic activation and repression according to the metabolic requirements of the cell (reviewed in Percipalle and Farrants 2006, McStay and Grummt 2008, Goodfellow and Zomerdijk 2012, Grummt and Langst 2013). Depending on the growth state of the cell, about half of the approximately 400 rRNA genes are expressed and these have the modifications characteristic of active chromatin: unmethylated DNA and acetylated histones. Repressed genes generally have methylated DNA and histone H3 methylated at lysine-9. Regulators of activation include ERCC6 (CSB), histone acetylases such as KAT2B (PCAF), and the B-WICH complex. Dysregulation of RNA polymerase I transcription plays a role in disease (reviewed in Hannan et al. 2013).
The B-WICH complex positively regulates rRNA expression by remodeling chromatin and recruiting histone acetyltransferases that modify histones to transcriptionally active states
ERCC6 (CSB) and EHMT2(G9a) positively regulate rRNA expression by ERCC6 recruiting the histone methyltransferase EHMT2 (also known as G9a) which dimethylates histone H3 at lysine-9 within the transcribed regions of rRNA genes.
ERCC6 (CSB) and KAT2B (PCAF) positively regulate rRNA expression by ERCC6 recruiting the histone acetyltransferase KAT2B to the promoter where KAT2B acetylates histone H4 at several lysine residues and histone H3 at lysine-9. The acetylated chromatin facilitates the assembly of RNA polymerase I initiation complex.
References, PMID: 23150253, 23153826, 16574391, 23063748, 18616426

Genes (sub-pathways included) (75): ACTB, BAZ1B, CBX3, CHD3, CHD4, DDX21, DEK, EHMT2, EP300, ERCC6, GATAD2A, GATAD2B, GSK3B, H2AB1, H2AC14, H2AC18, H2AC20, H2AC4, H2AC6, H2AC7, H2AJ, H2AX, H2AZ2, H2BC1, H2BC11, H2BC12, H2BC12L, H2BC13, H2BC14, H2BC15, H2BC17, H2BC21, H2BC26, H2BC3, H2BC4, H2BC5, H2BC9, H3-3A, H3C1, H3C15, H4C1, HDAC1, HDAC2, KAT2A, KAT2B, MBD3, MTA1, MTA2, MTA3, MYBBP1A, MYO1C, POLR1A, POLR1B, POLR1C, POLR1D, POLR1E, POLR1F, POLR1G, POLR1H, POLR2E, POLR2F, POLR2H, POLR2K, POLR2L, RBBP4, RBBP7, SF3B1, SMARCA5, TAF1A, TAF1B, TAF1C, TAF1D, TBP, TTF1, U13369